Organism: Homo sapiens

Regulation collected from pathway and interaction resources:
1. E2F4 (Transcription factor E2F4) regulates transcription of [this gene product] [HTRIdb; PMID 17531812]
2. STAT6 (Signal transducer and activator of transcription 6) regulates transcription of [this gene product] [PAZAR; PMID 21828071]

Intercellular roles and location: transmembrane

Target: MS4A5
Identifier: Q9H3V2
Protein name: Membrane-spanning 4-domains subfamily A member 5